cholest-4-en-3-one,[reduced ferredoxin]:oxygen oxidoreductase [(25S)-3-oxocholest-4-en-26-oate forming]
KEGG reaction R11357

Equation:
Cholest-4-en-3-one + 6 Reduced ferredoxin + 6 H+ + 3 Oxygen <=> Delta4-Dafachronic acid + 6 Oxidized ferredoxin + 4 H2O

Compounds:
H2O (C00001, H2O)
Oxygen (C00007, O2)
H+ (C00080, H)
Reduced ferredoxin (C00138)
Oxidized ferredoxin (C00139)
Cholest-4-en-3-one (C00599, C27H44O)
Delta4-Dafachronic acid (C21076, C27H42O3)

Substrate-product pairs:
Cholest-4-en-3-one / Delta4-Dafachronic acid (RC03368)

Pathways:
Steroid degradation (map00984)
Microbial metabolism in diverse environments (map01120)

Enzymes:
cholest-4-en-3-one 26-monooxygenase [(25S)-3-oxocholest-4-en-26-oate forming] (EC 1.14.15.29)

Orthologs:
cholest-4-en-3-one 26-monooxygenase (CYP125A, K15981)

Comment:
three-step reaction (see R09859+R11355+R11356)

Cross-references:
RHEA: 51567
